A compound

## Properties
  Formula: C7H11N2O5R

## Reactions
  Leukotriene C4 + Amino acid <=> Leukotriene D4 + this compound (R03867, EC 2.3.2.2)
  (5-L-Glutamyl)-peptide + Amino acid <=> Peptide + this compound (R04159, EC 2.3.2.2)

The compound described above: 5-L-Glutamyl amino acid
KEGG compound C03363
Also called: L-gamma-Glutamyl amino acid

## Comment
  Generic compound in reaction hierarchy

## Cross-references
  PubChem: 6200
  ChEBI: 15857
